An enzyme

This enzyme is O-antigen polymerase Wzy.
EC 2.4.99.27
Also called: wzy (gene name); rfc (gene name); Wzy O-antigen polymerase; Wzy polymerase

## Orthologs
O-antigen polymerase (rfc, wbbH, K13008): E. coli wbbH
O-antigen polymerase (rfc, K26859)
O-antigen polymerase (wzy, K26858)
enterobacterial common antigen polymerase (wzyE, rffT, K02853): E. coli wzyE
O-antigen polymerase (wzy, K13009)
